EC 2.7.1.162: N-acetylhexosamine 1-kinase (BRENDA) (part 1 of 2)
Reaction: ATP + N-acetyl-D-hexosamine = ADP + N-acetyl-alpha-D-hexosamine 1-phosphate
Class: Transferases > Transferring phosphorus-containing groups > Phosphotransferases with an alcohol group as acceptor
Synonyms: BLLJ_1622, hexosamine kinase, lnpB, N-acetylhexosamine 1-kinase, N-acetylhexosamine 1-phosphate kinase, N-acetylhexosamine kinase, NahK, NahKATCC15697, NahK_15697
BRENDA pathways: degradation of hexoses
KEGG pathways: Amino sugar and nucleotide sugar metabolism; Galactose metabolism
MetaCyc pathways: D-galactose degradation I (Leloir pathway); D-galactose detoxification; stachyose degradation

Protein in Bifidobacterium longum: nahK (E8MF12) (strain JCM1217) [Nishimoto 2007]; studied in [Cai 2009a, Li 2011]; nahK (E8MF12) [Cai 2009b]; nahK (E8MF12) (gene lnpB) [Wang 2014, Sato 2015]
Reaction and mechanism in Bifidobacterium longum: ATP + N-acetyl-D-hexosamine = ADP + N-acetyl-alpha-D-hexosamine 1-phosphate (enzyme acts by a sequential bi bi (two substrates-two products) mechanism, with the reaction occurring after the binding of both ATP and N-acetylhexosamine) [Nishimoto 2007]; ATP + N-acetyl-D-hexosamine = ADP + N-acetyl-alpha-D-hexosamine 1-phosphate (regio- and stereoselectivity, catalytic mechanism, structure-function analysis, overview. Nucleophilic attack on the gamma-phosphate atom in a bond-breaking/bond formation manner of transfer (an SN2-like reaction). The carboxyl group of residue Asp208 within hydrogen-bond distance of C1 OH of GlcNAc/GalNAc is likely to serve as the active-site general base) [Wang 2014]; ATP + N-acetyl-D-hexosamine = ADP + N-acetyl-alpha-D-hexosamine 1-phosphate (openclose conformational change at the active site, structure overview) [Sato 2015]
Natural substrates and products in Bifidobacterium longum: ATP + N-acetyl-alpha-D-galactosamine -> ADP + N-acetyl-alpha-D-galactosamine 1-phosphate (the enzyme is involved in the lacto-N-biose I/galacto-N-biose degradation pathway) [Nishimoto 2007]; ATP + N-acetyl-alpha-D-galactosamine -> ADP + N-acetyl-alpha-D-galactosamine 1-phosphate (lacto-N-biose I/galacto-N-biose metabolic pathway) [Nishimoto 2007]; ATP + N-acetyl-alpha-D-glucosamine -> ADP + N-acetyl-alpha-D-glucosamine 1-phosphate [Nishimoto 2007, Cai 2009a, Cai 2009b]; ATP + N-acetyl-alpha-D-glucosamine -> ADP + N-acetyl-alpha-D-glucosamine 1-phosphate (the enzyme is involved in the lacto-N-biose I/galacto-N-biose degradation pathway) [Nishimoto 2007]; ATP + N-acetyl-D-hexosamine -> ADP + N-acetyl-alpha-D-hexosamine 1-phosphate [Wang 2014, Sato 2015]
Substrates and products in Bifidobacterium longum: ATP + D-mannose -> ? (phosphorylation at 1.6% of the activity with N-acetylglucosamine) [Nishimoto 2007]; ATP + D-talose -> ? (phosphorylation at 3% of the activity with N-acetylglucosamine) [Nishimoto 2007]; ATP + N-acetyl-alpha-D-galactosamine -> ADP + N-acetyl-alpha-D-galactosamine 1-phosphate (phosphorylation at 60% of the activity with N-acetylglucosamine) [Nishimoto 2007]; ATP + N-acetyl-D-mannosamine -> ? (phosphorylation at 15% of the activity with N-acetylglucosamine) [Nishimoto 2007]; ATP + N-acetyl-D-mannosamine -> ADP + ? [Nishimoto 2007]; GTP + N-acetyl-alpha-D-glucosamine -> GDP + N-acetyl-alpha-D-glucosamine 1-phosphate (GTP shows about 45% of the activity with ATP) [Nishimoto 2007]; ITP + N-acetyl-alpha-D-glucosamine -> IDP + N-acetyl-alpha-D-glucosamine 1-phosphate (ITP shows about 30% of the activity with ATP) [Nishimoto 2007]; slightly active with D-talose, D-mannose, GTP, ITP [Nishimoto 2007]; ATP + 4- deoxy-N-acetyl-D-glucosamine -> ADP + 4-deoxy-N-acetyl-alpha-D-glucosamine 1-phosphate (50% phosphorylation yield) [Cai 2009a]; ATP + 4-deoxy-4-azido-N-acetyl-D-galactosamine -> ADP + 4-deoxy-4-azido-N-acetyl-alpha-D-galactosamine 1-phosphate (73% phosphorylation yield) [Cai 2009a]; ATP + 6-deoxy-6-azido-N-acetyl-D-galactosamine -> ADP + 6-deoxy-6-azido-N-acetyl-alpha-D-galactosamine 1-phosphate (42% phosphorylation yield) [Cai 2009a]; ATP + 6-deoxy-N-acetyl-D-galactosamine -> ADP + 6-deoxy-N-acetyl-alpha-D-galactosamine 1-phosphate (37% phosphorylation yield) [Cai 2009a]; ATP + D-galactopyranose -> ADP + alpha-D-galactopyranose 1-phosphate (below 5% phosphorylation yield) [Cai 2009a]; ATP + N-acetyl-D-galactosamine -> ADP + N-acetyl-alpha-D-galactosamine 1-phosphate (78% phosphorylation yield) [Cai 2009a, Cai 2009b]; ATP + N-azidoacetyl-D-galactosamine -> ADP + N-azidoacetyl-alpha-D-galactosamine 1-phosphate (65% phosphorylation yield) [Cai 2009a]; ATP + N-butanoyl-D-galactosamine -> ADP + N-butanoyl-alpha-D-galactosamine 1-phosphate (86% phosphorylation yield) [Cai 2009a]; ATP + N-phenylacetyl-D-galactosamine -> ADP + N-phenylacetyl-alpha-D-galactosamine 1-phosphate (77% phosphorylation yield) [Cai 2009a]; ATP + N-propionyl-D-galactosamine -> ADP + N-propionyl-alpha-D-galactosamine 1-phosphate (85% phosphorylation yield) [Cai 2009a]; ATP + 2-(acetylamino)-2-deoxy-D-allopyranose -> ADP + 2-(acetylamino)-2-deoxy-D-allopyranose 1-phosphate (22% phosphorylation yield) [Cai 2009b]; ATP + 6-deoxy-6-azido-N-acetyl-D-glucosamine -> ADP + 6-deoxy-6-azido-N-acetyl-alpha-D-glucosamine 1-phosphate (34% phosphorylation yield) [Cai 2009b]
Substrates and products in Bifidobacterium longum: ATP + 6-deoxy-N-acetyl-D-glucosamine -> ADP + 6-deoxy-N-acetyl-alpha-D-glucosamine 1-phosphate (75% phosphorylation yield) [Cai 2009b]; ATP + N-acetyl-D-glucosamine -> ADP + N-acetyl-alpha-D-glucosamine 1-phosphate (90% phosphorylation yield) [Cai 2009b]; ATP + N-azidoacetyl-D-glucosamine -> ADP + N-azidoacetyl-alpha-D-glucosamine 1-phosphate (87% phosphorylation yield) [Cai 2009b]; ATP + N-butanoyl-D-glucosamine -> ADP + N-butanoyl-alpha-D-glucosamine 1-phosphate (87% phosphorylation yield) [Cai 2009b]; ATP + N-phenylacetyl-D-glucosamine -> ADP + N-phenylacetyl-alpha-D-glucosamine 1-phosphate (88% phosphorylation yield) [Cai 2009b]; ATP + N-propionyl-D-glucosamine -> ADP + N-propionyl-alpha-D-glucosamine 1-phosphate (86% phosphorylation yield) [Cai 2009b]; enzyme demonstrates a relaxed specificity when modifications are of the N-acyl type but also shows a much more limited tolerance for 6-modifications, N-acetylglucosamine 3- and 4-epimers can also be recognized by this enzyme [Cai 2009b]; ATP + 2-deoxy-2-azido-D-mannose -> ADP + 2-deoxy-2-azido-alpha-D-mannose 1-phosphate (0.75 microM, 40.2% conversion) [Li 2011]; ATP + 2-deoxy-2-fluoro-D-mannose -> ADP + 2-deoxy-2-fluoro-alpha-D-mannose 1-phosphate (0.75 microM, 47.0% conversion) [Li 2011]; ATP + 2-deoxy-D-glucose -> ADP + 2-deoxy-alpha-D-glucose 1-phosphate (0.75 microM, 28.4% conversion) [Li 2011]; ATP + 4-deoxy-D-mannose -> ADP + 4-deoxy-alpha-D-mannose 1-phosphate (0.75 microM, 23.9% conversion) [Li 2011]; ATP + 6-deoxy-6-azido-N-acetyl-D-glucosamine -> ADP + 6-deoxy-6-azido-N-acetyl-alpha-D-glucosamine 1-phosphate (0.75 microM, 23.4% conversion) [Li 2011]; ATP + 6-deoxy-6-methyl-N-acetyl-D-glucosamine -> ADP + 6-deoxy-6-methyl-N-acetyl-alpha-D-glucosamine 1-phosphate (0.75 microM, 36.3% conversion) [Li 2011]; ATP + 6-methyl-N-acetyl-D-mannosamine -> ADP + 6-methyl-N-acetyl-alpha-D-mannosamine 1-phosphate (0.75 microM, 28.6% conversion) [Li 2011]; ATP + D-mannose -> ADP + alpha-D-mannose 1-phosphate (0.75 microM, 37.1% conversion) [Li 2011]; ATP + N-acetyl-alpha-D-galactosamine -> ADP + N-acetyl-alpha-D-galactosamine 1-phosphate [Li 2011]; ATP + N-acetyl-alpha-D-glucosamine -> ADP + N-acetyl-alpha-D-glucosamine 1-phosphate (0.75 microM, 42.3% conversion) [Li 2011]; ATP + N-benzoyl-alpha-D-galactosamine -> ADP + N-benzoyl-alpha-D-galactosamine 1-phosphate (0.75 microM, 51.9% conversion) [Li 2011]; ATP + N-butanoyl-D-galactosamine -> ADP + N-butanoyl-alpha-D-galactosamine 1-phosphate (0.75 microM, 24.0% conversion) [Li 2011]
Substrates and products in Bifidobacterium longum: ATP + N-butanoyl-D-glucosamine -> ADP + N-butanoyl-alpha-D-glucosamine 1-phosphate (0.75 microM, 35.0% conversion) [Li 2011]; ATP + N-trifluoroacetyl-alpha-D-galactosamine -> ADP + N-trifluoroacetyl-alpha-D-galactosamine 1-phosphate (0.75 microM, 21.8% conversion) [Li 2011]; ATP + D-galactosamine -> ADP + D-galactosamine 1-phosphate (low activity) [Wang 2014]; ATP + D-galactose -> ADP + D-galactose 1-phosphate (low activity) [Wang 2014]; ATP + D-glucosamine -> ADP + D-glucosamine 1-phosphate [Wang 2014]; ATP + D-glucose -> ADP + D-glucose 1-phosphate (low activity) [Wang 2014]; ATP + D-mannosamine -> ADP + alpha-D-mannosamine 1-phosphate [Wang 2014]; ATP + mannose -> ADP + mannose 1-phosphate [Wang 2014]; ATP + N-acetyl-D-galactosamine -> ADP + N-acetyl-alpha-D-galactosamine 1-phosphate (best substrate) [Wang 2014]; ATP + N-acetyl-D-glucosamine -> ADP + N-acetyl-alpha-D-glucosamine 1-phosphate (high activity) [Wang 2014]; ATP + N-acetyl-D-mannosamine -> ADP + N-acetyl-alpha-D-mannosamine 1-phosphate (low activity) [Wang 2014]; substrate binding structures, overview. No activity with glucuronic acid, galacturonic acid, 6-azidoglucose, 6-GlcNAc, 3-glucosamine, 4-glucosamine, and 6-glucosamine [Wang 2014]; ATP + N-acetyl-D-glucosamine -> ADP + N-acetyl-alpha-D-glucosamine 1-phosphate [Sato 2015]
Cofactors in Bifidobacterium longum: ATP [Nishimoto 2007]; GTP [Nishimoto 2007]; ITP [Nishimoto 2007]; ATP (ATP/ADP binding structures, overview) [Wang 2014]
Metals and ions in Bifidobacterium longum: Ca2+ (1 mM, 1% relative activity compared to Mg2+) [Nishimoto 2007]; Co2+ (21% of the activity with Mg2+) [Nishimoto 2007]; Co2+ (1 mM, 21% relative activity compared to Mg2+) [Nishimoto 2007]; Mg2+ (requires a divalent cation, with Mg2+ resulting in the greatest stimulation of enzyme activity) [Nishimoto 2007]; Mg2+ (1 mM, 100% relative activity) [Nishimoto 2007]; Mn2+ (1 mM, 7% relative activity compared to Mg2+) [Nishimoto 2007]; Ni2+ (1 mM, 4% relative activity compared to Mg2+) [Nishimoto 2007]; Zn2+ (1 mM, 8% relative activity compared to Mg2+) [Nishimoto 2007]; MgCl2 (10 mM are included in the assay medium) [Cai 2009a]; Mg2+ (optimal concentration 1mM) [Li 2011]; divalent cation required for activity [Li 2011]; Mg2+ (required, binding structure, overview) [Wang 2014]; Mg2+ (requirement of the second magnesium ion, the enzyme has two magnesium binding sites, Mg1 and Mg2, structure overview) [Sato 2015]
Activators (+) in Bifidobacterium longum: isopropyl-1-thio-beta-D-galactoside (induction of protein expression at a final concentration of 0.5 mM) [Nishimoto 2007]
KM in Bifidobacterium longum: 0.065 mM for N-acetyl-alpha-D-galactosamine [Nishimoto 2007]; 0.065 mM for N-acetyl-alpha-D-galactosamine (pH 8.5, 30°C) [Nishimoto 2007]; 0.118 mM for N-acetyl-alpha-D-glucosamine [Nishimoto 2007]; 0.118 mM for N-acetyl-alpha-D-glucosamine (pH 8.5, 30°C) [Nishimoto 2007]; 0.172 mM for ATP (cosubstrate: N-acetyl-alpha-D-glucosamine, pH 8.5, 30°C) [Nishimoto 2007]; 0.172 mM for ATP (at N-acetyl-alpha-D-glucosamine saturation) [Nishimoto 2007]; 0.06 mM for N-acetyl-alpha-D-glucosamine (pH 8.0, 37°C) [Li 2011]; 0.06 mM for ATP (cosubstrate N-acetyl-alpha-D-galactosamine, pH 8.0, 37°C) [Li 2011]; 0.08 mM for N-acetyl-alpha-D-galactosamine (pH 8.0, 37°C) [Li 2011]; 0.11 mM for ATP (cosubstrate N-acetyl-alpha-D-glucosamine, pH 8.0, 37°C) [Li 2011]; summary of ITC analysis of wild-type NahK and mutants [Wang 2014]; 0.005 mM for ATP (pH 8.0, 37°C, recombinant mutant K210A, at 5.0 mM MgCl2) [Sato 2015]; 0.038 mM for ATP (pH 8.0, 37°C, recombinant mutant N213A at 50 mM MgCl2) [Sato 2015]; 0.1 mM for ATP (pH 8.0, 37°C, recombinant wild-type enzyme, at 5.0 mM MgCl2) [Sato 2015]; 0.35 mM for N-acetyl-D-glucosamine (pH 8.0, 37°C, recombinant mutant K210A, at 5.0 mM MgCl2) [Sato 2015]; 0.9 mM for ATP (pH 8.0, 37°C, recombinant mutant N213A at 5.0 mM MgCl2) [Sato 2015]; 1.8 mM for N-acetyl-D-glucosamine (pH 8.0, 37°C, recombinant wild-type enzyme, at 5.0 mM MgCl2) [Sato 2015]; 2.5 mM for N-acetyl-D-glucosamine (pH 8.0, 37°C, recombinant mutant N213A at 5.0 mM MgCl2) [Sato 2015]; 3.14 mM for N-acetyl-D-glucosamine (pH 8.0, 37°C, recombinant mutant N213A at 50 mM MgCl2) [Sato 2015]
kcat in Bifidobacterium longum: 0.752 s-1 for N-acetyl-alpha-D-galactosamine [Nishimoto 2007]; 1.21 s-1 for N-acetyl-alpha-D-glucosamine [Nishimoto 2007]; 1.21 s-1 for N-acetyl-alpha-D-glucosamine (pH 8.5, 30°C) [Nishimoto 2007]; 6.08 s-1 for N-acetyl-alpha-D-galactosamine (pH 8.5, 30°C) [Nishimoto 2007]; 0.48 s-1 for ATP (cosubstrate N-acetyl-alpha-D-galactosamine, pH 8.0, 37°C) [Li 2011]; 0.57 s-1 for N-acetyl-alpha-D-galactosamine (pH 8.0, 37°C) [Li 2011]; 1.1 s-1 for N-acetyl-alpha-D-glucosamine (pH 8.0, 37°C) [Li 2011]; 1.3 s-1 for ATP (cosubstrate N-acetyl-alpha-D-glucosamine, pH 8.0, 37°C) [Li 2011]; 0.11 s-1 for N-acetyl-D-glucosamine (pH 8.0, 37°C, recombinant mutant K210A, at 5.0 mM MgCl2) [Sato 2015]; 0.12 s-1 for ATP (pH 8.0, 37°C, recombinant mutant K210A, at 5.0 mM MgCl2) [Sato 2015]; 5.9 s-1 for N-acetyl-D-glucosamine (pH 8.0, 37°C, recombinant mutant N213A at 5.0 mM MgCl2) [Sato 2015]; 6.4 s-1 for ATP (pH 8.0, 37°C, recombinant mutant N213A at 5.0 mM MgCl2) [Sato 2015]; 8.8 s-1 for ATP (pH 8.0, 37°C, recombinant mutant N213A at 50 mM MgCl2) [Sato 2015]; 9.9 s-1 for N-acetyl-D-glucosamine (pH 8.0, 37°C, recombinant wild-type enzyme, at 5.0 mM MgCl2) [Sato 2015]; 13.6 s-1 for N-acetyl-D-glucosamine (pH 8.0, 37°C, recombinant mutant N213A at 50 mM MgCl2) [Sato 2015]; 16.3 s-1 for ATP (pH 8.0, 37°C, recombinant wild-type enzyme, at 5.0 mM MgCl2) [Sato 2015]
kcat/KM in Bifidobacterium longum: 7.1 mM-1 s-1 for N-acetyl-alpha-D-galactosamine (pH 8.0, 37°C) [Li 2011]; 8 mM-1 s-1 for ATP (cosubstrate N-acetyl-alpha-D-galactosamine, pH 8.0, 37°C) [Li 2011]; 11.8 mM-1 s-1 for ATP (cosubstrate N-acetyl-alpha-D-glucosamine, pH 8.0, 37°C) [Li 2011]; 18.3 mM-1 s-1 for N-acetyl-alpha-D-glucosamine (pH 8.0, 37°C) [Li 2011]
Specific activity in Bifidobacterium longum: Incubation of 4 microM LnpB protein with 10 mM N-acetyl-alpha-D-glucosamine 6-sulfate in 0.1 M MOPS buffer (pH 7.5) at 30°C for 30 min shows that the protein have no hydrolytic activity [Nishimoto 2007]; 0.001 µmol/min/mg (D-glucose, substrate donor specificity) [Nishimoto 2007]; 0.002 µmol/min/mg (D-mannosamine, substrate donor specificity) [Nishimoto 2007]; 0.004 µmol/min/mg (D-glucosamine, substrate donor specificity) [Nishimoto 2007]; 0.007 µmol/min/mg (2-deoxyglucose, substrate donor specificity) [Nishimoto 2007]; 0.024 µmol/min/mg (D-mannose, substrate donor specificity) [Nishimoto 2007]; 0.049 µmol/min/mg (D-talose, substrate donor specificity) [Nishimoto 2007]; 0.22 µmol/min/mg (N-acetyl-D-mannosamine, substrate donor specificity) [Nishimoto 2007]; 0.48 µmol/min/mg (ITP, substrate donor specificity) [Nishimoto 2007]; 0.65 µmol/min/mg (GTP, substrate donor specificity) [Nishimoto 2007]; 0.89 µmol/min/mg (N-acetyl-D-galactosamine, substrate donor specificity) [Nishimoto 2007]; 1.48 µmol/min/mg (ATP, substrate donor specificity) [Nishimoto 2007]; 1.49 µmol/min/mg (N-acetyl-D-glucosamine, substrate donor specificity) [Nishimoto 2007]
Function in Bifidobacterium longum: evolution (the enzyme belongs to the sugar kinase-Hsp70-actin superfamily) [Wang 2014]; metabolism (the enzyme is part of the LNB/GNB pathway in bifidobacteria, overview) [Wang 2014]; nucleotide binding site structures of NahK-ATP and Nahk-ADP, overview [Sato 2015]
Source tissue in Bifidobacterium longum: cell culture (strain JCM1217) [Nishimoto 2007]
Variants in Bifidobacterium longum: D208 A (site-directed mutagenesis, the mutant shows reduced activity and altered substrate specificity compared to the wild-type) [Wang 2014]; D208A/K210A (site-directed mutagenesis, the mutant shows reduced activity and altered substrate specificity compared to the wild-type) [Wang 2014]; D208A/K210L (site-directed mutagenesis, the mutant shows highly reduced activity and altered substrate specificity compared to the wild-type) [Wang 2014]; D208L (site-directed mutagenesis, the mutant shows highly reduced activity and altered substrate specificity compared to the wild-type) [Wang 2014]; I146E (site-directed mutagenesis, the mutant shows reduced activity and altered substrate specificity compared to the wild-type) [Wang 2014]; I146E/T231E (site-directed mutagenesis, the mutant shows reduced activity and altered substrate specificity compared to the wild-type) [Wang 2014]; K210A (site-directed mutagenesis, the mutant shows reduced activity and altered substrate specificity compared to the wild-type) [Wang 2014]; K210E (site-directed mutagenesis, the mutant shows reduced highly activity and altered substrate specificity compared to the wild-type) [Wang 2014]; K210L (site-directed mutagenesis, the mutant shows reduced activity and altered substrate specificity compared to the wild-type) [Wang 2014]; Q48A (site-directed mutagenesis, the mutant shows reduced activity and altered substrate specificity compared to the wild-type) [Wang 2014]; R306A (site-directed mutagenesis, the mutant shows reduced activity and altered substrate specificity compared to the wild-type) [Wang 2014]; R306A/Y317A (site-directed mutagenesis, the mutant shows reduced activity and altered substrate specificity compared to the wild-type) [Wang 2014]; R306E (site-directed mutagenesis, the mutant shows highly reduced activity but unaltered substrate specificity compared to the wild-type) [Wang 2014]; R306E/Y317F (site-directed mutagenesis, the mutant shows highly reduced activity but unaltered substrate specificity compared to the wild-type) [Wang 2014]; T231 E (site-directed mutagenesis, the mutant shows reduced activity and altered substrate specificity compared to the wild-type) [Wang 2014]; Y317A (site-directed mutagenesis, the mutant shows similar activity but slightly altered substrate specificity compared to the wild-type) [Wang 2014]; Y317F (site-directed mutagenesis, the mutant shows similar activity but slightly altered substrate specificity compared to the wild-type) [Wang 2014]
Variants in Bifidobacterium longum: D208A (site-directed mutagenesis, the mutant shows altered activity and kinetics compared to the wild-type enzyme) [Sato 2015]; D228A (site-directed mutagenesis, the mutant shows altered activity and kinetics compared to the wild-type enzyme) [Sato 2015]; K210A (site-directed mutagenesis, the mutant shows altered activity and kinetics compared to the wild-type enzyme) [Sato 2015]; N213A (site-directed mutagenesis, the mutant shows altered activity and kinetics compared to the wild-type enzyme) [Sato 2015]
Subunits in Bifidobacterium longum: monomer (1 * 42500, SDS-PAGE) [Wang 2014]; enzyme NahK is a monomer in solution, and its polypeptide folds in a crescent-like architecture subdivided into two domains by a deep cleft. The N- and C-terminal domains of NahK comprise residues 1-103 and 117-359, respectively. The N-terminal domain contains a characteristic five-stranded antiparallel beta-sheet flanked by two alpha-helices [Wang 2014]; dimer [Sato 2015]; enzyme domain architecture, overview [Sato 2015]
Molecular weight in Bifidobacterium longum: 42500 Da (gel-filtration and analytical ultracentrifugation) [Wang 2014]
pH optimum in Bifidobacterium longum: 8.5 [Nishimoto 2007]; 8.5 (assay at) [Nishimoto 2007]; 9 (assay at) [Cai 2009a]; 7-8 [Li 2011]; 8 (assay at) [Wang 2014, Sato 2015]
Temperature optimum in Bifidobacterium longum: 40 °C [Nishimoto 2007]; 37 °C (assay at) [Cai 2009a, Wang 2014, Sato 2015]
pH stability in Bifidobacterium longum: 5-9.5 (stable) [Nishimoto 2007]; 5-9.5 (stability at 30°C) [Nishimoto 2007]
Thermal stability in Bifidobacterium longum: 50 °C (pH 8.5, 30 min, 50% loss of activity) [Nishimoto 2007]
Stability in Bifidobacterium longum: loses half of enzyme activity during incubation for 30 min at 50°C in 0.1 M Tris buffer (pH 8.5) [Nishimoto 2007]
Crystal structure in Bifidobacterium longum: purified recombinant His-tagged enzyme in complex with substrates GalNAc, GlcNAc-1P, GlcNAc/AMPPNP (a nonhydrolyzable ATP analogue) and GlcNAc-1P/ADP, hanging drop vapour diffusion method, pre-incubation of SeMet-substituted/wild-type NahK with GlcNAc (20fold excess), GalNAc (20fold excess) or GlcNAc-1P (10fold excess), and mixing of 20 mg/ml protein in 50 mM HEPES, pH 7.5, with a crystallization solution containing 20% w/v PEG 3350, 0.1 M Bis-Tris, pH 5.5, crystals of NahK-GlcNAc-AMPPNP are obtained by soaking NahK-GlcNAc crystals with 10 mM AMPPNP and 20 mM MgCl2 for 15 min, or the crystals of NahK-GlcNAc-1P-ADP by soaking NahK-GlcNAc-1P crystals with 5 mM ADP and 10 mM MgCl2 for 30 min, crystallization time is 10-14 days, 20°C, X-ray diffraction structure determination and analysis at 1.72-2.15 A resolution, molecular replacement method, modelling [Wang 2014]; purified recombinant wild-type enzyme in apoform, or SeMet-labeled NahK complexed with ATP, sitting drop vapor diffusion method, mixing of 500 nl protein solution containing 25 mg/mL NahK and with or without 10 mM ATP with an equal volume of reservoir solution containing 0.2 M magnesium acetate, 0.1 M sodium cacodylate, pH 6.5, and 20% PEG 8000, for ADP complex crystals, 10 mM ADP is used instead of ATP, 20°C, X-ray diffraction structure determination and analysis at 1.80-2.05 A resolution [Sato 2015]
Cloning in Bifidobacterium longum: Escherichia coli strains select96 and BL21(DE3) are used as hosts for cloning and expression. [Nishimoto 2007]; expression in Escherichia coli [Nishimoto 2007, Li 2011]; gene lnpB, recombinant expression of N-terminally His6-tagged enzyme in Escherichia coli strain BL21(DE3) [Wang 2014]; gene lnpB, recombinant expression of C-terminally His6-tagged NahK residues 1-359 in Escherichia coli strain BL21 CodonPlus (DE3)-RIL, expression of the (SeMet)-labeled protein in Escherichia coli strain B834 (DE3) [Sato 2015]
Purification in Bifidobacterium longum: The transformant is cultivated and protein expression is induced by the addition of isopropyl-1-thio-beta-D-galactoside. The cells are harvested by centrifugation and sonicated. Cell debris is removed by centrifugation and enzyme is purified on an Ni-nitrilotriacetic acid agarose gel. [Nishimoto 2007]; recombinant N-terminally His6-tagged enzyme from Escherichia coli strain BL21(DE3) by nickel affinity chromatography and gel filtration [Wang 2014]; recombinant C-terminally His6-tagged wild-type and SeMet-labeled NahK residues 1-359 enzymes from Escherichia coli by nickel affinity chromatography and gel filtration [Sato 2015]
Names used in Bifidobacterium longum: lnpB [Nishimoto 2007]; lnpB (protein) [Nishimoto 2007]; N-acetylhexosamine 1-kinase [Nishimoto 2007, Cai 2009b]; NahK [Nishimoto 2007, Cai 2009a, Cai 2009b, Li 2011, Wang 2014, Sato 2015]; N-acetylhexosamine kinase [Cai 2009a]; hexosamine kinase [Wang 2014, Sato 2015]; N-acetylhexosamine 1-phosphate kinase [Wang 2014, Sato 2015]

Protein in Bifidobacterium longum subsp. infantis: studied in [Li 2011, Li 2013]; gene lnpB [Wang 2014]
Reaction and mechanism in Bifidobacterium longum subsp. infantis: ATP + N-acetyl-D-hexosamine = ADP + N-acetyl-alpha-D-hexosamine 1-phosphate (regio- and stereoselectivity, catalytic mechanism, structure-function analysis, overview. Nucleophilic attack on the gamma-phosphate atom in a bond-breaking/bond formation manner of transfer (an SN2-like reaction). The carboxyl group of residue Asp208 within hydrogen-bond distance of C1 OH of GlcNAc/GalNAc is likely to serve as the active-site general base) [Wang 2014]
Natural substrates and products in Bifidobacterium longum subsp. infantis: ATP + N-acetyl-D-hexosamine -> ADP + N-acetyl-alpha-D-hexosamine 1-phosphate [Wang 2014]
Substrates and products in Bifidobacterium longum subsp. infantis: ATP + 2-deoxy-2-azido-D-mannose -> ADP + 2-deoxy-2-azido-alpha-D-mannose 1-phosphate (0.75 microM, 53.3% conversion) [Li 2011]; ATP + 2-deoxy-2-fluoro-D-mannose -> ADP + 2-deoxy-2-fluoro-alpha-D-mannose 1-phosphate (0.75 microM, 44.4% conversion) [Li 2011]; ATP + 2-deoxy-D-glucose -> ADP + 2-deoxy-alpha-D-glucose 1-phosphate (0.75 microM, 44.8% conversion) [Li 2011]; ATP + 4-deoxy-D-mannose -> ADP + 4-deoxy-alpha-D-mannose 1-phosphate (0.75 microM, 37.1% conversion) [Li 2011]; ATP + 6-deoxy-6-azido-N-acetyl-D-glucosamine -> ADP + 6-deoxy-6-azido-N-acetyl-alpha-D-glucosamine 1-phosphate (0.75 microM, 37.2% conversion) [Li 2011]; ATP + 6-deoxy-6-methyl-N-acetyl-D-glucosamine -> ADP + 6-deoxy-6-methyl-N-acetyl-alpha-D-glucosamine 1-phosphate (0.75 microM, 41.8% conversion) [Li 2011]; ATP + 6-methyl-N-acetyl-D-mannosamine -> ADP + 6-methyl-N-acetyl-alpha-D-mannosamine 1-phosphate (0.75 microM, 32.6% conversion) [Li 2011]; ATP + D-mannose -> ADP + alpha-D-mannose 1-phosphate (0.75 microM, 68.0% conversion) [Li 2011]; ATP + N-acetyl-alpha-D-galactosamine -> ADP + N-acetyl-alpha-D-galactosamine 1-phosphate [Li 2011]; ATP + N-acetyl-alpha-D-glucosamine -> ADP + N-acetyl-alpha-D-glucosamine 1-phosphate (0.75 microM, 35.4% conversion) [Li 2011]; ATP + N-benzoyl-alpha-D-galactosamine -> ADP + N-benzoyl-alpha-D-galactosamine 1-phosphate (0.75 microM, 62.2% conversion) [Li 2011]; ATP + N-butanoyl-D-glucosamine -> ADP + N-butanoyl-alpha-D-glucosamine 1-phosphate (0.75 microM, 20.9% conversion) [Li 2011]; ATP + N-acetyl-D-galactosamine -> ADP + N-acetyl-alpha-D-galactosamine 1-phosphate [Wang 2014]; ATP + N-acetyl-D-glucosamine -> ADP + N-acetyl-alpha-D-glucosamine 1-phosphate [Wang 2014]; substrate binding structures, overview [Wang 2014]
Cofactors in Bifidobacterium longum subsp. infantis: ATP (ATP/ADP binding structures, overview) [Wang 2014]
Metals and ions in Bifidobacterium longum subsp. infantis: Mg2+ (optimal concentration 1mM) [Li 2011]; divalent cation required for activity [Li 2011]; Mg2+ (required, binding structure, overview) [Wang 2014]
KM in Bifidobacterium longum subsp. infantis: 0.06 mM for N-acetyl-alpha-D-glucosamine (pH 8.0, 37°C) [Li 2011]; 0.08 mM for ATP (cosubstrate N-acetyl-alpha-D-galactosamine, pH 8.0, 37°C) [Li 2011]; 0.09 mM for N-acetyl-alpha-D-galactosamine (pH 8.0, 37°C) [Li 2011]; 0.1 mM for ATP (cosubstrate N-acetyl-alpha-D-glucosamine, pH 8.0, 37°C) [Li 2011]
kcat in Bifidobacterium longum subsp. infantis: 0.38 s-1 for ATP (cosubstrate N-acetyl-alpha-D-galactosamine, pH 8.0, 37°C) [Li 2011]; 0.46 s-1 for N-acetyl-alpha-D-galactosamine (pH 8.0, 37°C) [Li 2011]; 0.95 s-1 for N-acetyl-alpha-D-glucosamine (pH 8.0, 37°C) [Li 2011]; 1.1 s-1 for ATP (cosubstrate N-acetyl-alpha-D-glucosamine, pH 8.0, 37°C) [Li 2011]
kcat/KM in Bifidobacterium longum subsp. infantis: 4.8 mM-1 s-1 for ATP (cosubstrate N-acetyl-alpha-D-galactosamine, pH 8.0, 37°C) [Li 2011]; 5.1 mM-1 s-1 for N-acetyl-alpha-D-galactosamine (pH 8.0, 37°C) [Li 2011]; 11 mM-1 s-1 for ATP (cosubstrate N-acetyl-alpha-D-glucosamine, pH 8.0, 37°C) [Li 2011]; 15.8 mM-1 s-1 for N-acetyl-alpha-D-glucosamine (pH 8.0, 37°C) [Li 2011]
Function in Bifidobacterium longum subsp. infantis: evolution (the enzyme belongs to the sugar kinase-Hsp70-actin superfamily) [Wang 2014]; metabolism (the enzyme is part of the LNB/GNB pathway in bifidobacteria, overview) [Wang 2014]
Subunits in Bifidobacterium longum subsp. infantis: monomer (1 * 42500, SDS-PAGE, enzyme NahK is a monomer in solution, and its polypeptide folds in a crescent-like architecture subdivided into two domains by a deep cleft. The N- and C-terminal domains of NahK comprise residues 1-103 and 117-359, respectively. The N-terminal domain contains a characteristic five-stranded antiparallel beta-sheet flanked by two alpha-helices) [Wang 2014]
Molecular weight in Bifidobacterium longum subsp. infantis: 42500 Da (gel-filtration and analytical ultracentrifugation) [Wang 2014]
pH optimum in Bifidobacterium longum subsp. infantis: 7-8 [Li 2011]; 8 (assay at) [Wang 2014]
Temperature optimum in Bifidobacterium longum subsp. infantis: 37 °C (assay at) [Wang 2014]
Crystal structure in Bifidobacterium longum subsp. infantis: purified recombinant His-tagged enzyme in complex with substrates GlcNAc, and GlcNAc/AMPPNP (a nonhydrolyzable ATP analogue), hanging drop vapour diffusion method, mixing of 20 mg/ml protein in 50 mM HEPES, pH 7.5, with crystallization solution containing 1.5 M Li2SO4, 0.1 M sodium acetate, pH 5.5, 2 days, crystals of the NahKATCC15697-GlcNAc-AMPPNP complex are obtained by soaking NahK-GlcNAc complex crystals with 5 mM AMPPNP and 10 mM MgCl2 for 1.5 h, 20°C, X-ray diffraction structure determination and analysis at 1.47-1.90 A resolution, molecular replacement method, modelling [Wang 2014]
Cloning in Bifidobacterium longum subsp. infantis: expression in Escherichia coli [Li 2011]; gene lnpB, recombinant expression of N-terminally His6-tagged enzyme in Escherichia coli strain BL21(DE3) [Wang 2014]
Purification in Bifidobacterium longum subsp. infantis: recombinant N-terminally His6-tagged enzyme from Escherichia coli strain BL21(DE3) by nickel affinity chromatography and gel filtration [Wang 2014]
Application in Bifidobacterium longum subsp. infantis: synthesis (an N-acetylhexosamine 1-kinase from Bifidobacterium infantis (NahK_15697), a guanosine 5'-diphosphate (GDP)-mannose pyrophosphorylase from Pyrococcus furiosus (PFManC), and an Escherichia coli inorganic pyrophosphatase (EcPpA) are used efficiently for a one-pot three enzyme synthesis of GDP-mannose, GDP-glucose, their derivatives, and GDP-talose from simple monosaccharides and derivatives in preparative scale) [Li 2013]
Names used in Bifidobacterium longum subsp. infantis: NahK [Li 2011, Wang 2014]; N-acetylhexosamine 1-kinase [Li 2013]; NahK_15697 [Li 2013]; hexosamine kinase [Wang 2014]; N-acetylhexosamine 1-phosphate kinase [Wang 2014]; NahKATCC15697 [Wang 2014]

References:
[Nishimoto 2007] Nishimoto, M.; Kitaoka, M. Identification of N-acetylhexosamine 1-kinase in the complete lacto-N-biose I/galacto-N-biose metabolic pathway in Bifidobacterium longum (2007), Appl. Environ. Microbiol., 73, 6444-6449.
[Cai 2009a] Cai, L.; Guan, W.; Wang, W.; Zhao, W.; Kitaoka, M.; Shen, J.; ONeil, C.; Wang, P.G. Substrate specificity of N-acetylhexosamine kinase towards N-acetylgalactosamine derivatives (2009), Bioorg. Med. Chem. Lett., 19, 5433-5435.
[Cai 2009b] Cai, L.; Guan, W.; Kitaoka, M.; Shen, J.; Xia, C.; Chen, W.; Wang, P.G. A chemoenzymatic route to N-acetylglucosamine-1-phosphate analogues: substrate specificity investigations of N-acetylhexosamine 1-kinase (2009), Chem. Commun. (Camb. ), 2009, 2944-2946.
[Li 2011] Li, Y.; Yu, H.; Chen, Y.; Lau, K.; Cai, L.; Cao, H.; Tiwari, V.; Qu, J.; Thon, V.; Wang, P.; Chen, X. Substrate promiscuity of N-acetylhexosamine 1-kinases (2011), Molecules, 16, 6396-6407.
[Li 2013] Li, L.; Liu, Y.; Wan, Y.; Li, Y.; Chen, X.; Zhao, W.; Wang, P.G. Efficient enzymatic synthesis of guanosine 5'-diphosphate-sugars and derivatives (2013), Org. Lett., 15, 5528-5530.
[Wang 2014] Wang, K.C.; Lyu, S.Y.; Liu, Y.C.; Chang, C.Y.; Wu, C.J.; Li, T.L. Insights into the binding specificity and catalytic mechanism of N-acetylhexosamine 1-phosphate kinases through multiple reaction complexes (2014), Acta Crystallogr. Sect. D, 70, 1401-1410.
[Sato 2015] Sato, M.; Arakawa, T.; Nam, Y.W.; Nishimoto, M.; Kitaoka, M.; Fushinobu, S. Open-close structural change upon ligand binding and two magnesium ions required for the catalysis of N-acetylhexosamine 1-kinase (2015), Biochim. Biophys. Acta, 1854, 333-340.